macrophage-expressed gene 1 protein
KEGG ortholog K26547
Symbol: MPEG1

## Diseases
  Disorders of innate immunity (H02525)

## Functional classification
  KEGG Orthology (KO) > Brite Hierarchies > Protein families: signaling and cellular processes > Transporters
  Transporters > Other transporters > Pores ion channels

## Genes in model organisms
  Homo sapiens (human): MPEG1
  Mus musculus (house mouse): Mpeg1, Pfpl
  Rattus norvegicus (rat): Pfpl, Mpeg1
  Danio rerio (zebrafish): mpeg1.1, mpeg1.2, mpeg1.3, 795715

## Cross-references
  TC: 1.C.39.14

## References
  Spilsbury K et al. Isolation of a novel macrophage-specific gene by differential cDNA analysis. Blood 85:1620-9 (1995) PMID:7888681
